Ortholog: serine/threonine-protein kinase PBS1
KEGG ortholog K13430
Symbol: PBS1
EC: 2.7.11.1

Pathways
- Plant-pathogen interaction (map04626)

Functional classification
- KEGG Orthology (KO) > Brite Hierarchies > Protein families: metabolism > Protein kinases
- Enzymes > 2. Transferases > 2.7  Transferring phosphorus-containing groups > 2.7.11  Protein-serine/threonine kinases > 2.7.11.1  non-specific serine/threonine protein kinase
- Protein kinases > Serine/threonine kinases: Other > Other

Genes in model organisms
- Arabidopsis thaliana (thale cress): CDG1, PBS1
- Oryza sativa japonica (Japanese rice): 4329463, 4335687

References
- Swiderski MR and Innes RW. The Arabidopsis PBS1 resistance gene encodes a member of a novel protein kinase subfamily. Plant J 26:101-12 (2001) doi:10.1046/j.1365-313x.2001.01014.x
